One subsystem of iMM904, a genome-scale metabolic model of Saccharomyces cerevisiae S288C: 49 reactions and 32 genes.

1. C s24 sterol reductase  endoplamic reticular, EC 1.3.1.71
   Ergosta 5 7 22 24 28 tetraen 3beta ol + H+ + NADPH => Ergosterol + NADP+  (endoplasmic reticulum)
   Genes: ERG4 [YGL012W]

2. Episterol ester hydrolase  yeast specific  extracellular
   0.01 Episterol ester yeast specific + H2O => 0.01 Episterol + H+ + 0.02 Hexadecanoate (n-C16:0) + 0.655 Hexadecenoate (n-C16:1) + 0.01 Hexacosanoate n C260 + 0.03 Octadecanoate (n-C18:0) + 0.27 Octadecenoate (n-C18:1) + 0.015 Tetradecanoate (n-C14:0)  (extracellular space)
   Genes: YEH2 [YLR020C]

3. Ergosterol ester hydrolase  yeast specific  extracellular
   0.01 Ergosterol ester yeast specific + H2O => 0.01 Ergosterol + H+ + 0.02 Hexadecanoate (n-C16:0) + 0.655 Hexadecenoate (n-C16:1) + 0.01 Hexacosanoate n C260 + 0.03 Octadecanoate (n-C18:0) + 0.27 Octadecenoate (n-C18:1) + 0.015 Tetradecanoate (n-C14:0)  (extracellular space)
   Genes: YEH2 [YLR020C]

4. Fecosterol ester hydrolase  yeast specific  extracellular
   0.01 Fecosterol ester yeast specific + H2O => 0.01 Fecosterol + H+ + 0.02 Hexadecanoate (n-C16:0) + 0.655 Hexadecenoate (n-C16:1) + 0.01 Hexacosanoate n C260 + 0.03 Octadecanoate (n-C18:0) + 0.27 Octadecenoate (n-C18:1) + 0.015 Tetradecanoate (n-C14:0)  (extracellular space)
   Genes: YEH2 [YLR020C]

5. Hydroxymethylglutaryl CoA reductase, EC 1.1.1.34
   CoA + R Mevalonate + 2 NADP+ <=> 2 H+ + Hydroxymethylglutaryl CoA + 2 NADPH  (cytosol)
   Genes: HMG2 [YLR450W] or HMG1 [YML075C]

6. Hydroxymethylglutaryl CoA synthase, EC 2.3.3.10
   CoA + H+ + Hydroxymethylglutaryl CoA <=> Acetoacetyl-CoA + Acetyl-CoA + H2O  (cytosol)
   Genes: ERG13 [YML126C]

7. Hydroxymethylglutaryl CoA synthase  mitochondrial, EC 2.3.3.10
   CoA + H+ + Hydroxymethylglutaryl CoA <=> Acetoacetyl-CoA + Acetyl-CoA + H2O  (mitochondria)
   Genes: ERG13 [YML126C]

8. Lanosterol ester hydrolase  yeast specific  extracellular
   H2O + 0.01 Lanosterol ester yeast specific => H+ + 0.02 Hexadecanoate (n-C16:0) + 0.655 Hexadecenoate (n-C16:1) + 0.01 Hexacosanoate n C260 + 0.01 Lanosterol + 0.03 Octadecanoate (n-C18:0) + 0.27 Octadecenoate (n-C18:1) + 0.015 Tetradecanoate (n-C14:0)  (extracellular space)
   Genes: YEH2 [YLR020C]

9. Lanosterol synthase, EC 5.4.99.7
   S Squalene 2 3 epoxide => Lanosterol  (cytosol)
   Genes: ERG7 [YHR072W]

10. Acyl CoAlanosterol acyltransferase  yeast specific
   0.655 Hexadecenoyl-CoA (n-C16:1CoA) + 0.01 Hexacosanoyl CoA n C260CoA + 0.01 Lanosterol + 0.27 Octadecenoyl-CoA (n-C18:1CoA) + 0.02 Palmitoyl-CoA (n-C16:0CoA) + 0.03 Stearoyl-CoA (n-C18:0CoA) + 0.015 Tetradecanoyl-CoA (n-C14:0CoA) => CoA + 0.01 Lanosterol ester yeast specific  (cytosol)
   Genes: ARE1 [YCR048W]

11. Lanosterol ester hydrolase  yeast specific
   H2O + 0.01 Lanosterol ester yeast specific => H+ + 0.02 Hexadecanoate (n-C16:0) + 0.655 Hexadecenoate (n-C16:1) + 0.01 Hexacosanoate n C260 + 0.01 Lanosterol + 0.03 Octadecanoate (n-C18:0) + 0.27 Octadecenoate (n-C18:1) + 0.015 Tetradecanoate (n-C14:0)  (cytosol)
   Genes: TGL1 [YKL140W] or YEH1 [YLL012W]

12. Cytochrome P450 lanosterol 14 alpha demethylase  NADP
   2 H+ + Lanosterol + 3 NADPH + 3 O2 => 4 4 dimethylcholesta 8 14 24 trienol + Formate + 4 H2O + 3 NADP+  (cytosol)
   Genes: ERG11 [YHR007C] and NCP1 [YHR042W]

13. C 14 sterol reductase
   4 4 dimethylcholesta 8 14 24 trienol + H+ + NADPH => 4 4 dimethylzymosterol + NADP+  (cytosol)
   Genes: ERG24 [YNL280C]

14. C 4 sterol methyl oxidase  4 4 dimethylzymosterol
   4 4 dimethylzymosterol + 3 H+ + 3 NADPH + 3 O2 => 4 Methylzymosterol intermediate 1 + 4 H2O + 3 NADP+  (cytosol)
   Genes: ERG25 [YGR060W]

15. C 3 sterol dehydrogenase  4 methylzymosterol, EC 5.3.3.1
   4 Methylzymosterol intermediate 1 + NAD+ => 4 Methylzymosterol intermediate 2 + CO2 + H+ + NADH  (cytosol)
   Genes: ERG26 [YGL001C]

16. C 3 sterol keto reductase  4 methylzymosterol, EC 1.1.1.270
   4 Methylzymosterol intermediate 2 + H+ + NADPH => 4 methylzymosterol + NADP+  (cytosol)
   Genes: ERG27 [YLR100W]

17. C 4 sterol methyl oxidase  4 methylzymosterol
   4 methylzymosterol + 3 H+ + 3 NADPH + 3 O2 => 4 H2O + 3 NADP+ + Zymosterol intermediate 1  (cytosol)
   Genes: ERG25 [YGR060W]

18. C 3 sterol dehydrogenase  zymosterol, EC 5.3.3.1
   NAD+ + Zymosterol intermediate 1 => CO2 + H+ + NADH + Zymosterol intermediate 2  (cytosol)
   Genes: ERG26 [YGL001C]

19. C 3 sterol keto reductase  zymosterol
   H+ + NADPH + Zymosterol intermediate 2 => NADP+ + Zymosterol  (cytosol)
   Genes: ERG27 [YLR100W]

20. Cholestenol delta isomerase  lumped reaction, EC 5.3.3.5
   S-Adenosyl-L-methionine + O2 + Zymosterol => S-Adenosyl-L-homocysteine + Ergosta 5 7 22 24 28 tetraen 3beta ol + 2 H2O + H+  (cytosol)

21. S adenosyl methionine delta 24 sterol c methyltransferase, EC 2.1.1.41
   S-Adenosyl-L-methionine + Zymosterol => S-Adenosyl-L-homocysteine + Fecosterol + H+  (cytosol)
   Genes: ERG6 [YML008C]

22. C 8 sterol isomerase
   Fecosterol => Episterol  (cytosol)
   Genes: ERG2 [YMR202W]

23. C 5 sterol desaturase
   Episterol + H+ + NADPH + O2 => Ergosta 5 7 24 28 trienol + 2 H2O + NADP+  (cytosol)
   Genes: ERG3 [YLR056W]

24. C 22 sterol desaturase  NADP
   Ergosta 5 7 24 28 trienol + H+ + NADPH + O2 => Ergosta 5 7 22 24 28 tetraen 3beta ol + 2 H2O + NADP+  (cytosol)
   Genes: ERG5 [YMR015C] and NCP1 [YHR042W]

25. C 22 sterol desaturase  NAD
   Ergosta 5 7 24 28 trienol + H+ + NADH + O2 => Ergosta 5 7 22 24 28 tetraen 3beta ol + 2 H2O + NAD+  (cytosol)
   Genes: (CBR1 [YIL043C] and CYB5 [YNL111C] and ERG5 [YMR015C]) or (CYB5 [YNL111C] and ERG5 [YMR015C] and MCR1 [YKL150W])

26. Acyl CoAepisterol acyltransferase  yeast specific
   0.01 Episterol + 0.655 Hexadecenoyl-CoA (n-C16:1CoA) + 0.01 Hexacosanoyl CoA n C260CoA + 0.27 Octadecenoyl-CoA (n-C18:1CoA) + 0.02 Palmitoyl-CoA (n-C16:0CoA) + 0.03 Stearoyl-CoA (n-C18:0CoA) + 0.015 Tetradecanoyl-CoA (n-C14:0CoA) => CoA + 0.01 Episterol ester yeast specific  (cytosol)
   Genes: ARE1 [YCR048W]

27. Episterol ester hydrolase  yeast specific
   0.01 Episterol ester yeast specific + H2O => 0.01 Episterol + H+ + 0.02 Hexadecanoate (n-C16:0) + 0.655 Hexadecenoate (n-C16:1) + 0.01 Hexacosanoate n C260 + 0.03 Octadecanoate (n-C18:0) + 0.27 Octadecenoate (n-C18:1) + 0.015 Tetradecanoate (n-C14:0)  (cytosol)
   Genes: YEH1 [YLL012W] or TGL1 [YKL140W]

28. Acyl CoAfecosterol acyltransferase  yeast specific
   0.01 Fecosterol + 0.655 Hexadecenoyl-CoA (n-C16:1CoA) + 0.01 Hexacosanoyl CoA n C260CoA + 0.27 Octadecenoyl-CoA (n-C18:1CoA) + 0.02 Palmitoyl-CoA (n-C16:0CoA) + 0.03 Stearoyl-CoA (n-C18:0CoA) + 0.015 Tetradecanoyl-CoA (n-C14:0CoA) => CoA + 0.01 Fecosterol ester yeast specific  (cytosol)
   Genes: ARE1 [YCR048W]

29. Fecosterol ester hydrolase  yeast specific
   0.01 Fecosterol ester yeast specific + H2O => 0.01 Fecosterol + H+ + 0.02 Hexadecanoate (n-C16:0) + 0.655 Hexadecenoate (n-C16:1) + 0.01 Hexacosanoate n C260 + 0.03 Octadecanoate (n-C18:0) + 0.27 Octadecenoate (n-C18:1) + 0.015 Tetradecanoate (n-C14:0)  (cytosol)
   Genes: TGL1 [YKL140W] or YEH1 [YLL012W]

30. Acyl CoAzymosterol acyltransferase  yeast specific
   0.655 Hexadecenoyl-CoA (n-C16:1CoA) + 0.01 Hexacosanoyl CoA n C260CoA + 0.27 Octadecenoyl-CoA (n-C18:1CoA) + 0.02 Palmitoyl-CoA (n-C16:0CoA) + 0.03 Stearoyl-CoA (n-C18:0CoA) + 0.015 Tetradecanoyl-CoA (n-C14:0CoA) + 0.01 Zymosterol => CoA + 0.01 Zymosterol ester yeast specific  (cytosol)
   Genes: ARE1 [YCR048W]

31. Zymosterol ester hydrolase  yeast specific
   H2O + 0.01 Zymosterol ester yeast specific => H+ + 0.02 Hexadecanoate (n-C16:0) + 0.655 Hexadecenoate (n-C16:1) + 0.01 Hexacosanoate n C260 + 0.03 Octadecanoate (n-C18:0) + 0.27 Octadecenoate (n-C18:1) + 0.015 Tetradecanoate (n-C14:0) + 0.01 Zymosterol  (cytosol)
   Genes: TGL1 [YKL140W] or YEH1 [YLL012W]

32. Cytochrome P450 lanosterol 14 alpha demethylase  NAD
   2 H+ + Lanosterol + 3 NADH + 3 O2 => 4 4 dimethylcholesta 8 14 24 trienol + Formate + 4 H2O + 3 NAD+  (cytosol)
   Genes: (CYB5 [YNL111C] and ERG11 [YHR007C] and MCR1 [YKL150W]) or (CBR1 [YIL043C] and CYB5 [YNL111C] and ERG11 [YHR007C])

33. Mevalonate kinase  atp, EC 2.7.1.36
   ATP + R Mevalonate => R 5 Phosphomevalonate + ADP + H+  (cytosol)
   Genes: ERG12 [YMR208W]

34. Phosphomevalonate kinase, EC 2.7.4.2
   R 5 Phosphomevalonate + ATP => R 5 Diphosphomevalonate + ADP  (cytosol)
   Genes: ERG8 [YMR220W]

35. Diphosphomevalonate decarboxylase, EC 4.1.1.33
   R 5 Diphosphomevalonate + ATP => ADP + CO2 + Isopentenyl diphosphate + Phosphate  (cytosol)
   Genes: MVD1 [YNR043W]

36. Dimethylallyltranstransferase, EC 2.5.1.1
   Dimethylallyl diphosphate + Isopentenyl diphosphate => Geranyl diphosphate + Diphosphate  (cytosol)
   Genes: ERG20 [YJL167W]

37. Geranyltranstransferase, EC 2.5.1.10
   Geranyl diphosphate + Isopentenyl diphosphate => Farnesyl diphosphate + Diphosphate  (cytosol)
   Genes: ERG20 [YJL167W]

38. Farnesyltranstransferase, EC 2.5.1.29
   Farnesyl diphosphate + Isopentenyl diphosphate => Geranylgeranyl diphosphate + Diphosphate  (cytosol)
   Genes: BTS1 [YPL069C]

39. Squalene synthase, EC 2.5.1.21
   2 Farnesyl diphosphate + H+ + NADPH => NADP+ + 2 Diphosphate + Squalene  (cytosol)
   Genes: ERG9 [YHR190W]

40. Isopentenyl-diphosphate D-isomerase, EC 5.3.3.2
   Isopentenyl diphosphate <=> Dimethylallyl diphosphate  (cytosol)
   Genes: IDI1 [YPL117C]

41. Mevalonate kinase  ctp, EC 2.7.1.36
   CTP + R Mevalonate => R 5 Phosphomevalonate + CDP + H+  (cytosol)
   Genes: ERG12 [YMR208W]

42. Mevalonate kinase  gtp, EC 2.7.1.36
   GTP + R Mevalonate => R 5 Phosphomevalonate + GDP + H+  (cytosol)
   Genes: ERG12 [YMR208W]

43. Mevalonate kinase  utp, EC 2.7.1.36
   R Mevalonate + UTP => R 5 Phosphomevalonate + H+ + UDP  (cytosol)
   Genes: ERG12 [YMR208W]

44. Squalene epoxidase  endoplasmic reticular  NADP, EC 1.14.13.132, 1.14.99.7, 1.14.14.17
   H+ + NADPH + O2 + Squalene => S Squalene 2 3 epoxide + H2O + NADP+  (endoplasmic reticulum)
   Genes: ERG1 [YGR175C] and NCP1 [YHR042W]

45. Squalene epoxidase  endoplasmic reticular  NAD
   H+ + NADH + O2 + Squalene => S Squalene 2 3 epoxide + H2O + NAD+  (endoplasmic reticulum)
   Genes: (CBR1 [YIL043C] and CYB5 [YNL111C] and ERG1 [YGR175C]) or (CYB5 [YNL111C] and ERG1 [YGR175C] and MCR1 [YKL150W])

46. Zymosterol ester hydrolase  yeast specific  extracellular
   H2O + 0.01 Zymosterol ester yeast specific => H+ + 0.02 Hexadecanoate (n-C16:0) + 0.655 Hexadecenoate (n-C16:1) + 0.01 Hexacosanoate n C260 + 0.03 Octadecanoate (n-C18:0) + 0.27 Octadecenoate (n-C18:1) + 0.015 Tetradecanoate (n-C14:0) + 0.01 Zymosterol  (extracellular space)
   Genes: YEH2 [YLR020C]

47. Acyl CoAergosterol acyltransferase  yeast specific
   0.01 Ergosterol + 0.655 Hexadecenoyl-CoA (n-C16:1CoA) + 0.01 Hexacosanoyl CoA n C260CoA + 0.27 Octadecenoyl-CoA (n-C18:1CoA) + 0.02 Palmitoyl-CoA (n-C16:0CoA) + 0.03 Stearoyl-CoA (n-C18:0CoA) + 0.015 Tetradecanoyl-CoA (n-C14:0CoA) => CoA + 0.01 Ergosterol ester yeast specific  (cytosol)
   Genes: ARE1 [YCR048W] or ARE2 [YNR019W]

48. Ergosterol ester hydrolase  yeast specific
   0.01 Ergosterol ester yeast specific + H2O => 0.01 Ergosterol + H+ + 0.02 Hexadecanoate (n-C16:0) + 0.655 Hexadecenoate (n-C16:1) + 0.01 Hexacosanoate n C260 + 0.03 Octadecanoate (n-C18:0) + 0.27 Octadecenoate (n-C18:1) + 0.015 Tetradecanoate (n-C14:0)  (cytosol)
   Genes: TGL1 [YKL140W] or YEH1 [YLL012W]

49. UDP glucoseergosterol glucosyltransferase, EC 2.4.1.173
   Ergosterol + UDPglucose => Ergosterol 3 beta D glucoside + H+ + UDP  (cytosol)
   Genes: ATG26 [YLR189C]

Subsystem: Sterol Metabolism